morin
Sus scrofa, Comparative Toxicogenomics Database, MeSH C008548

Morin results in decreased activity of protein:
- PNLIP (PMID 30032067)
